TP63: innate immunity interactions
Curated in InnateDB. Organism: Homo sapiens.

NIPSNAP3A physically associates with TP63 (physical association). coimmunoprecipitation, epithelial cell, embryonic kidney cell line, PMID 21988832